UDP-4-deoxy-4-formamido-beta-L-arabinose biosynthesis in Salmonella enteritidis PT4 (strain P125109)

Class: Nucleotide-sugar biosynthesis

Sub-pathway: UDP-4-deoxy-4-formamido-beta-L-arabinose from UDP-alpha-D-glucuronate
Step 1 of 3: Bifunctional polymyxin resistance protein ArnA, gene arnA (SEN2281), UniProt B5R272, EC 2.1.2.13, 1.1.1.305
  UDP-alpha-D-glucuronate + NAD(+) = UDP-beta-L-threo-pentopyranos-4-ulose + CO2 + NADH [RHEA:24702]
  UDP-4-amino-4-deoxy-beta-L-arabinose + (6R)-10-formyltetrahydrofolate = UDP-4-deoxy-4-formamido-beta-L-arabinose + (6S)-5,6,7,8-tetrahydrofolate + H(+) [RHEA:24706]
  Evidence for the pathway: by sequence model
Step 2 of 3: UDP-4-amino-4-deoxy-L-arabinose--oxoglutarate aminotransferase, gene arnB (SEN2279), UniProt B5R270, EC 2.6.1.87
  UDP-4-amino-4-deoxy-beta-L-arabinose + 2-oxoglutarate = UDP-beta-L-threo-pentopyranos-4-ulose + L-glutamate [RHEA:24710]
  Cofactors: pyridoxal 5'-phosphate
  Evidence for the pathway: by sequence model
Step 3 of 3: Bifunctional polymyxin resistance protein ArnA, gene arnA (SEN2281), UniProt B5R272, EC 2.1.2.13, 1.1.1.305
  UDP-alpha-D-glucuronate + NAD(+) = UDP-beta-L-threo-pentopyranos-4-ulose + CO2 + NADH [RHEA:24702]
  UDP-4-amino-4-deoxy-beta-L-arabinose + (6R)-10-formyltetrahydrofolate = UDP-4-deoxy-4-formamido-beta-L-arabinose + (6S)-5,6,7,8-tetrahydrofolate + H(+) [RHEA:24706]
  Function: Bifunctional enzyme that catalyzes the oxidative decarboxylation of UDP-glucuronic acid (UDP-GlcUA) to UDP-4-keto-arabinose (UDP-Ara4O) and the addition of a formyl group to UDP-4-amino-4-deoxy-L-arabinose (UDP-L-Ara4N) to form UDP-L-4-formamido-arabinose (UDP-L-Ara4FN). The modified arabinose is attached to lipid A and is required for resistance to polymyxin and cationic antimicrobial peptides.
  Evidence for the pathway: by sequence model
